Possible Homo sapiens genes, matched automatically to the figure's text: C3, ERVK-3, COL6A1, COL6A2, COL6A3, COL6A5, COL6A6, COL7A1, COL8A1, COL8A2, COL9A1, COL9A2, COL9A3, COL10A1, COL11A1, COL11A2, COL12A1, COL13A1, COL14A1, COL15A1, COL16A1, COL17A1, COL18A1, COL19A1, COL20A1, COL21A1, COL22A1, COL23A1, COL24A1, COL25A1, COL26A1, COL27A1, COL28A1, COL1A1, COL1A2, COL4A1, COL4A2, COL4A3, COL4A4, COL4A5, COL4A6, COL5A1, COL5A2, COL5A3, CD40LG, CXCL8, MIF, AMH, S100A9, CCL2, SELE, SELL, SELP, FGA, FGB, FGG

Caption: Schematic description of IBMIR. Natural immunoglobulins IgG and IgM bind to the collagen or laminin molecules on the islet grafts surface. This interaction triggers activation of complement and accumulation of C3b/iC3b fragments on the surface of islet cells, which stimulates inflammation. Parallelly, both coagulation pathways are activated; the extrinsic pathway is stimulated by tissue factor (TF) molecules on the surface of islet cells, and the intrinsic pathway is triggered by negative charge of islet surface. Individual parts of the picture were created with the help of AI Gemini Pro
Paper: The Transplantation of Pancreatic Islets to Portal Vein: The Influence on Liver Tissue. Alžběta Vojtíšková, et al. Int J Mol Sci. 2026 Feb;27(3). PMC12898459, F4
Pathway figure: Schematic description of IBMIR
